Organism: Homo sapiens
Source: CORUM
Cell line: HeLa cells
Purification: cosedimentation through density gradient; electron microscopy
Reference: PMID 16713581

Subunits (3):
- PRKDC (protein kinase, DNA-activated, catalytic subunit): DNA-dependent protein kinase catalytic subunit
- XRCC5 (X-ray repair cross complementing 5): X-ray repair cross-complementing protein 5
- XRCC6 (X-ray repair cross complementing 6): X-ray repair cross-complementing protein 6

Complex: DNA-PK-Ku complex
For assembly of the DNA-PK-Ku70-Ku80 complex presence of DNA is necessary. DNA-bound Ku directs the recruitment of the catalytic subunit DNA-Pk via a small helical domain at the C-terminus of Ku80. (PMID: 16713581)
Synonyms: DNA-PK-Ku antigen complex; DNA-PK-Ku70-Ku80 complex
Functions: DNA binding; nucleus; double-strand break repair via nonhomologous end joining; protein phosphorylation; protein autophosphorylation
